Organism: Mycobacterium bovis (strain ATCC BAA-935 / AF2122/97)

Sub-pathway: N-acetyl-alpha-D-glucosamine 1-phosphate from alpha-D-glucosamine 6-phosphate (route II)
Step 2 of 2: Bifunctional protein GlmU, gene glmU (BQ2027_MB1046C), UniProt Q7VF00, EC 2.7.7.23, 2.3.1.157
  alpha-D-glucosamine 1-phosphate + acetyl-CoA = N-acetyl-alpha-D-glucosamine 1-phosphate + CoA + H(+) [RHEA:13725]
  N-acetyl-alpha-D-glucosamine 1-phosphate + UTP + H(+) = UDP-N-acetyl-alpha-D-glucosamine + diphosphate [RHEA:13509]
  Cofactors: Mg(2+)
  Location: Cytoplasm
  Evidence for the pathway: by sequence model

Sub-pathway: UDP-N-acetyl-alpha-D-glucosamine from N-acetyl-alpha-D-glucosamine 1-phosphate
Step 1 of 1: Bifunctional protein GlmU, gene glmU (BQ2027_MB1046C), UniProt Q7VF00, EC 2.7.7.23, 2.3.1.157
  alpha-D-glucosamine 1-phosphate + acetyl-CoA = N-acetyl-alpha-D-glucosamine 1-phosphate + CoA + H(+) [RHEA:13725]
  N-acetyl-alpha-D-glucosamine 1-phosphate + UTP + H(+) = UDP-N-acetyl-alpha-D-glucosamine + diphosphate [RHEA:13509]
  Cofactors: Mg(2+)
  Location: Cytoplasm
  Function: Catalyzes the last two sequential reactions in the de novo biosynthetic pathway for UDP-N-acetylglucosamine (UDP-GlcNAc). The C-terminal domain catalyzes the transfer of acetyl group from acetyl coenzyme A to glucosamine-1-phosphate (GlcN-1-P) to produce N-acetylglucosamine-1-phosphate (GlcNAc-1-P), which is converted into UDP-GlcNAc by the transfer of uridine 5-monophosphate (from uridine 5-triphosphate), a reaction catalyzed by the N-terminal domain.
  Evidence for the pathway: by sequence model

Pathway: UDP-N-acetyl-alpha-D-glucosamine biosynthesis (nucleotide-sugar biosynthesis) in Mycobacterium bovis (strain ATCC BAA-935 / AF2122/97).
